APTX: pathway-derived functional interactions
Reactome functional interaction network. Organism: Homo sapiens.

APTX is functionally linked, without direction, to [same complex, shared input] DCLRE1C, LIG4, POLM, PRKDC, XRCC4, XRCC5, XRCC6.